(3S,6Z,9Z,12Z,15Z,18Z)-3-hydroxytetracosa-6,9,12,15,18-pentaenoyl-CoA (cpd31627) in ModelSEED biochemistry

formula C45H68N7O18P3S, charge -4, mass 1120.05; SMILES CCCCC/C=C\C/C=C\C/C=C\C/C=C\C/C=C\CC[C@H](O)CC(=O)SCCNC(=O)CCNC(=O)[C@H](O)C(C)(C)COP(=O)([O-])OP(=O)([O-])OC[C@H]1O[C@@H](n2cnc3c(N)ncnc32)[C@H](O)[C@@H]1OP(=O)([O-])[O-]; InChIKey NNEPPYNERZEJEE-VUGYPBMHSA-J

Synonyms: (3S,6Z,9Z,12Z,15Z,18Z)-3-hydroxytetracosapentaenoyl-CoA; (3S,6Z,9Z,12Z,15Z,18Z)-3-hydroxytetracosapentaenoyl-coenzyme A(4-); (S)-3-OH-C24:5(n-6)-CoA(4-); (S)-3-hydroxy-(6Z,9Z,12Z,15Z,18Z)-tetracosapentaenoyl-CoA; (S)-3-hydroxy-(6Z,9Z,12Z,15Z,18Z)-tetracosapentaenoyl-CoA(4-); (S)-3-hydroxy-(6Z,9Z,12Z,15Z,18Z)-tetracosapentaenoyl-coenzyme A(4-)

MetaCyc CPD-18493; ChEBI 76366

Consumed in:
- NAD + (3S,6Z,9Z,12Z,15Z,18Z)-3-hydroxytetracosa-6,9,12,15,18-pentaenoyl-CoA <=> NADH + H+ + (6Z,9Z,12Z,15Z,18Z)-3-Oxotetracosapenta-6,9,12,15,18-enoyl-CoA (rxn43458)
- (3S,6Z,9Z,12Z,15Z,18Z)-3-hydroxytetracosa-6,9,12,15,18-pentaenoyl-CoA <=> H2O + (2E,6Z,9Z,12Z,15Z,18Z)-Tetracosahexa-2,6,9,12,15,18-enoyl-CoA (rxn45649)